MNXR198241: UDP-alpha-D-glucose:pelargonidin-3-O-beta-D-glucoside 5-O-glucosyltransferase

Reaction: UDP + pelargonin = UDP-alpha-D-glucose + pelargonidin 3-O-beta-D-glucoside
Mass and charge balanced.
EC numbers: 2.4.1; 2.4.1.298 (anthocyanidin 3-O-glucoside 5-O-glucosyltransferase)

The same reaction in each source database:
- KEGG R07874 (UDP-alpha-D-glucose:pelargonidin-3-O-beta-D-glucoside 5-O-glucosyltransferase): Pelargonidin 3-O-glucoside + UDP-glucose <=> Pelargonin + UDP
- MetaCyc RXN-7828: UDP-alpha-D-glucose + pelargonidin-3-O-beta-D-glucoside => pelargonidin-3,5-di-O-beta-D-glucoside + UDP + H+
